Organism: Vicia faba (Broad bean) (Faba vulgaris)

Member: Acid beta-fructofuranosidase, gene VCINV, UniProt Q43857, EC 3.2.1.26
  Hydrolysis of terminal non-reducing beta-D-fructofuranoside residues in beta-D-fructofuranosides.
  Location: Membrane; Single-pass type II membrane protein. Vacuole. Vacuole lumen

Pathway: sucrose metabolism (glycan biosynthesis) in Vicia faba (Broad bean) (Faba vulgaris).
